Organism: Homo sapiens
Source: PhosphoSitePlus regulatory sites

Modified sites with a known effect (7):
- S119 phosphorylation: GAAAAPPsPAWSEPE | function: protein degradation; ubiquitination | PMID 37029927
- S123 phosphorylation: APPSPAWsEPEPEAG | function: protein degradation; ubiquitination | PMID 37029927
- K166 acetylation: DLESPQRkHKCHYAG | function: molecular association, regulation | other binding: DNA (disrupted) | PMID 12758070
- K168 acetylation: ESPQRKHkCHYAGCE | domain zf-C2H2 | function: molecular association, regulation | other binding: DNA (disrupted) | PMID 12758070
- K180 acetylation: GCEKVYGkSSHLKAH | domain zf-C2H2 | function: molecular association, regulation | other binding: DNA (disrupted) | PMID 12758070
- K225 acetylation: YRTHTGEkKFSCPIC | function: molecular association, regulation | process: transcription, induced | other binding: DNA (disrupted) | PMID 12758070
- K226 acetylation: RTHTGEKkFSCPICE | function: molecular association, regulation | process: transcription, induced | other binding: DNA (disrupted) | PMID 12758070

Protein: KLF13 (KLF transcription factor 13)
Protein type: C2H2-type zinc finger protein; DNA-binding
UniProt: Q9Y2Y9
